Organism: Bos taurus
Type: enzyme
EC: 1.1.1.300
General function: Lipid transport and metabolism
Specific function: Retinol dehydrogenase with a clear preference for NADP. Converts all-trans-retinal to all-trans-retinol. May play a role in the regeneration of visual pigment at high light intensity.

Reactions
Estradiol + NADP <=> Estrone + NADPH
11-cis-Retinaldehyde + NADP => Retinal + NADPH

Associated metabolites
NADP; NADPH; Vitamin A; Retinal

Pathways
Androgen and Estrogen Metabolism (SMP0087251); Estrone Metabolism (SMP0087272); Retinol Metabolism (SMP0087260)

Protein: Retinol dehydrogenase 8 (gene RDH8, UniProt Q9N126, BMDBP00713)